Transcription factor: ATOH1 (atonal bHLH transcription factor 1)
Species: Homo sapiens
Database: OmniPath curated transcription factor targets

Targets, with the resources that list them (2):
- HES6 (hes family bHLH transcription factor 6): CollecTRI, DoRothEA, ExTRI, GEREDB, GOA, HOCOMOCO, NTNU.Curated, SIGNOR, TRRUST; PMID 17826772
- MUC2 (mucin 2, oligomeric mucus/gel-forming): CollecTRI, DoRothEA, ExTRI, GEREDB, NTNU.Curated, SIGNOR, TRRUST; PMID 16382053, 17000673
